Curated chemical-gene interactions, Comparative Toxicogenomics Database
Organism: Homo sapiens

The compound binds to protein:
- HTR1A (PMID 7855217)

Compound: etoperidone (MeSH C013528)
